Pathway: L-histidine degradation into L-glutamate
Organism: Yersinia pestis bv. Antiqua (strain Angola)

Class: Amino-acid degradation

Sub-pathway: N-formimidoyl-L-glutamate from L-histidine
Step 3 of 3: Imidazolonepropionase, gene hutI (YpAngola_A2512), UniProt A9QZ55, EC 3.5.2.7
  4-imidazolone-5-propanoate + H2O = N-formimidoyl-L-glutamate [RHEA:23660]
  Cofactors: Zn(2+), Fe(3+)
  Location: Cytoplasm
  Evidence for the pathway: by sequence model
